Activate, presynaptic neuron 2 leads to Increase, GABA
Key event relationship 1461, AOP-Wiki
Upstream event: Activate, presynaptic neuron 2
Downstream event: Increase, GABA

Part of:
- Molecular events lead to epilepsy (AOP 215)